# SPDYA
Type: protein
Organism: Homo sapiens
Identifier: Q5MJ70
Protein name: Speedy protein A

Curated causal relations that act on it:
1. SUN1 (SUN domain-containing protein 1) up-regulates the activity of SPDYA by binding; acting in TTM complex.
  Evidence (PMID 33015044; Homo sapiens, HEK-293 cell): In this study, we found that SUN1 not only interacted with TERB1 but also interacted with MAJIN, and the interaction of SUN1 with MAJIN is stronger than TERB1. We also found that SUN1 interacted with SPDYA, an activator of CDK2.   Taken together, we speculate that speedy A is likely capable of interacting with both telomeres and the LINC complex and thus might function as the missing linkage between telomeres and the LINC complex during prophase I, stabilizing the telomere–NE connection